MNXR144744: rbs_278

Reaction: 5-phospho-alpha-D-ribose 1-diphosphate (MNXM1104453) + ADP (MNXM40333) = alpha-D-ribofuranose 5-phosphate (MNXM1363910) + ATP (MNXM3)
Not balanced or not checked.
Compounds:
- 5-phospho-alpha-D-ribose 1-diphosphate (MNXM1104453; chebi:58017), C5H8O14P3, charge -5, SMILES O=P([O-])([O-])OC[C@H]1O[C@H](OP(=O)([O-])OP(=O)([O-])[O-])[C@H](O)[C@@H]1O
- ADP (MNXM40333; chebi:456216), C10H12N5O10P2, charge -3, SMILES NC1=NC=NC2=C1N=CN2[C@@H]1O[C@H](COP(=O)([O-])OP(=O)([O-])[O-])[C@@H](O)[C@H]1O
- alpha-D-ribofuranose 5-phosphate (MNXM1363910; chebi:18189), C5H11O8P, charge 0, SMILES O=P(O)(O)OC[C@H]1O[C@H](O)[C@H](O)[C@@H]1O
- ATP (MNXM3; chebi:30616), C10H12N5O13P3, charge -4, SMILES NC1=NC=NC2=C1N=CN2[C@@H]1O[C@H](COP(=O)([O-])OP(=O)([O-])OP(=O)([O-])[O-])[C@@H](O)[C@H]1O

The same reaction in each source database:
- ModelSEED rxn11092 (rbs_278): ATP + ribose-5-phosphate = ADP + PRPP
